CellML model, repository biosimulations/biosimulations-physiome: Bursting, Chaos and Birhythmicity Originating from Self-modulation of the Inositol 1,4,5-triphosphate Signal in a Model for Intracellular Ca2+ Oscillations

Publication: PMID 17883229

This is an import for the model "houart_1999_1.1". It is used to define a reoccuring structure within the model and may be used for multiple equations in the model. This file is known to run only in OpenCell in conjunction with the base file.
Bursting, Chaos and Birhythmicity Originating from Self-modulation of the Inositol 1,4,5-triphosphate Signal in a Model for Intracellular Ca2+ Oscillations, Houart G, Dupont G, Goldbeter A, 1999, Bulletin of Mathematical Biology , 61, 507-530 PubMed ID: 17883229

Component interface
  values: A = A_init micromolar
  d(A)/dtime = B * C - D - E * A